Relations of Homo sapiens NAP1L6P in Comparative Toxicogenomics Database, through Pathway Commons

NAP1L6P is affected by bisphenol A [PMID 31601247]; fulvestrant [PMID 31601247].